L-threonine biosynthesis in Corynebacterium kroppenstedtii (strain DSM 44385 / JCM 11950 / CIP 105744 / CCUG 35717)

Class: Amino-acid biosynthesis

Sub-pathway: L-threonine from L-aspartate
Step 4 of 5: Homoserine kinase, gene thrB (ckrop_1289), UniProt C4LJM9, EC 2.7.1.39
  L-homoserine + ATP = O-phospho-L-homoserine + ADP + H(+) [RHEA:13985]
  Location: Cytoplasm
  Function: Catalyzes the ATP-dependent phosphorylation of L-homoserine to L-homoserine phosphate.
  Evidence for the pathway: by sequence model
